MNXR105238: Cholesterol ester exchange

Reaction: Cholesterol ester (MNXM90954) [side 1] = Cholesterol ester (MNXM90954) [side 2]
Mass and charge balanced. Transport between compartments.

The same reaction in each source database:
- BiGG EX_xolest_hs_e (Cholesterol ester exchange): Cholesterol ester [model boundary] = Cholesterol ester [extracellular]
- BiGG XOLESTte (Cholesterol ester transporter): Cholesterol ester [cytosol] = Cholesterol ester [extracellular]
